A drug

Properties
  Formula: C33H38N3O14P. 3Na. Gd. H2O
  Exact mass: 976.1131
  Mol weight: 975.8749

Efficacy
  Diagnostic aid (contrast medium, angiographic)

Name of this drug: Gadofosveset trisodium (USAN)
KEGG drug D04286
Also called: Ablavar (TN)

Classification
  Anatomical Therapeutic Chemical (ATC) classification > V VARIOUS > V08 CONTRAST MEDIA > V08C MAGNETIC RESONANCE IMAGING CONTRAST MEDIA > V08CA Paramagnetic contrast media > V08CA11 Gadofosveset
  New drug approvals in the USA [br08319.html] > New molecular entities and new therapeutic biological products
  New drug approvals in the USA, Europe and Japan [br08328.html] > Approval dates by FDA, EMA and PMDA

Comment
  Diagnostic contrast agent for vascular enhancement of MRI scans
  ATC code: V08CA11
  Chemical structure group: DG01188

Cross-references
  CAS: 211570-55-7
  PubChem: 47206219
  LigandBox: D04286
